Drug: Pimobendan (JAN/USAN/INN)
KEGG drug D01133
Also called: Acardi (TN)

[Properties]
  Formula: C19H18N4O2
  Exact mass: 334.1430
  Mol weight: 334.37

[Efficacy]
  Cardiotonic, Phosphodiesterase inhibitor

[Targets]
  PDE3

[Pathways of the targets]
  cAMP signaling pathway (hsa04024)
  Apelin signaling pathway (hsa04371)

[Class]
  Cardiovascular agent
  DG01703  Cardiotonic
  DG01758  Pimobendan type cardiotonic
  DG01507  Phosphodiesterase III inhibitor
  DG01758  Pimobendan type cardiotonic

[Classification]
  Therapeutic category of drugs in Japan > 2  Agents affecting individual organs > 21  Cardiovascular agents > 211  Cardiotonics > 2119  Others
  Drug groups > Cardiovascular agent > DG01703  Cardiotonic > DG01758  Pimobendan type cardiotonic
  Drug groups > Cardiovascular agent > DG01507  Phosphodiesterase III inhibitor > DG01758  Pimobendan type cardiotonic
  Target-based classification of drugs > Enzymes > Hydrolases (EC3) > Phosphodiesterases > PDE3

[Comment]
  Calcium sensitizer
  Therapeutic category: 2119
  Product: D01133<JP>

[Cross-references]
  CAS: 74150-27-9
  PubChem: 7848196
  LigandBox: D01133
  NIKKAJI: J34.390K
